A logical model

- SEF/MEK/ERKmon_complex: level 1 if csa41 = 1 and csa38 = 1; otherwise 0
   inputs: SEF/MEK/ERK_complex (activates), Ca2+/DAG/RASGRP1/RAS/C-RAF_complex (activates)
   References_begin: Sef1, which is a putative transmembrane protein of the Golgi apparatus, seems to be a scaffold protein that recruits ERK1/2 and MEK1/2 to its vicinity and probably allows their activation by Golgi-localised Ras proteins. PMID:19565474 References_end
- TNFRSF1A/TRADD/TRAF2_complex: level 1 if sa368 = 1 and csa73 = 1; otherwise 0
   inputs: TRAF2 (activates), TNFRSF1A/TRADD_complex (activates)
   References_begin: TRAF proteins are recruited to the TRADD-TNFR1 complex. TRADD couples TNFR1 to TRAF2. PMID:11274345 References_end
- TNFRSF1A/TRADD_complex: level 1 if sa370 = 1; otherwise 0
   inputs: TRADD (activates)
   References_begin: Upon ligand-induced TNFR1 trimerisation (not modelled), the TNFR1 death domain binds the death domain of the platform adapter protein TRADD. In contrast, TNFR2 does not possess a death domain and instead binds directly to TRAF proteins. PMID:11274345 References_end
- TNFRSF1A/TRADD/TRAF2/RIP1K_complex: level 1 if sa372 = 1 and csa72 = 1; otherwise 0
   inputs: RIPK1 (activates), TNFRSF1A/TRADD/TRAF2_complex (activates)
   References_begin: TNF treatment is thought to result in the formation of a TRADD-RIP-TRAF2 complex at the membrane. PMID:11274345 References_end
- TNFRSF1B/TRAF2_complex: level 1 if sa368 = 1; otherwise 0
   inputs: TRAF2 (activates)
   References_begin: Upon ligand-induced TNFR1 trimerisation (not modelled), the TNFR1 death domain binds the death domain of the platform adapter protein TRADD. In contrast, TNFR2 does not possess a death domain and instead binds directly to TRAF proteins (TRAF2). PMID:11274345 References_end
- IL1R1/IRAK1/MYD88/TRAF6_complex: level 1 if sa376 = 1; otherwise 0
   inputs: MYD88 (activates)
   References_begin: Upon recruitment to the IL-1R complex, IRAK1 binds TRAF6, forming a MyD88-IRAK1-TRAF6 complex analogous to the TNFR-associated complex of TRADD, RIP and TRAF2. PMID:11274345 References_end References_begin: Similar to RIP recruitment by TRADD, the death domain of receptor-bound MyD88 binds IRAK1. PMID:11274345 References_end References_begin: The IL-1R/IL-1RAcP heterodimer recruits the death domain adapter protein MyD88. PMID:11274345 References_end
- TGFBR1/TGFBR2/TAB_complex: level 1 if csa80 = 1 and sa379 = 1; otherwise 0
   inputs: TGFBR1/TGFBR2_complex (activates), TAB (activates)
   References_begin: Activated TGFBR1/TGFBR2 complex attracts the TAB2/TAB3 proteins which promote activation of TAK1 (by phosphorylation). TAB1 is an essential cofactor required for activation of TAK1 by upstream stimuli. PMID:20060931, PMID:11274345 References_end
- TNFRSF1A/TRADD/TRAF2/RIP1K/MAP3K5_complex: level 1 if csa74 = 1 and sa386 = 1; otherwise 0
   inputs: TNFRSF1A/TRADD/TRAF2/RIP1K_complex (activates), MAP3K5 (activates)
   References_begin: TNF-dependent production of ROS triggers the dissociation of Trx from ASK1 and the consequently liberalised ASK1 binds to TRAF2. Finally, TRAF2 appears to activate ASK1 (by phosphorylation) by enhancing and stabilising the oligomerisation of ASK1. PMID:12655147 References_end
- IL1R1/IRAK1/MYD88/TRAF6/MAP3K7_complex: level 1 if sa378 = 1 and csa78 = 1; otherwise 0
   inputs: MAP3K7 (activates), IL1R1/IRAK1/MYD88/TRAF6_complex (activates)
   References_begin: Endogenous TAK1 is activated by TGF-beta, IL-1 and TNF. PMID:11274345 References_end
- TGFBR1/TGFBR2/TAB/MAP3K7_complex: level 1 if sa378 = 1 and csa76 = 1; otherwise 0
   inputs: MAP3K7 (activates), TGFBR1/TGFBR2/TAB_complex (activates)
   References_begin: Activated TGFBR1/TGFBR2 complex attracts the TAB2/TAB3 proteins which promote activation of TAK1 (by phosphorylation). TAB1 is an essential cofactor required for activation of TAK1 by upstream stimuli. Endogenous TAK1 is activated by TGF-beta, IL-1 and TNF. PMID:20060931, PMID:11274345 References_end
- RTK/GRB2/SOS/RAS/MAP3K2_3_complex: level 1 if csa3 = 1 and sa383 = 1; otherwise 0
   inputs: RTK/Grb2/Sos/Ras_complex (activates), MAP3K2_3 (activates)
   References_begin: Modelling choices: - activation of MEKK2 and MEKK3 is assumed to follow the same mechanisms of MEKK1 activation References_end
- TNFRSF1A/TRADD/TRAF2/RIP1K/MAP3K2_3_complex: level 1 if sa383 = 1 and csa74 = 1; otherwise 0
   inputs: MAP3K2_3 (activates), TNFRSF1A/TRADD/TRAF2/RIP1K_complex (activates)
   References_begin: Modelling choices: - activation of MEKK2 and MEKK3 is assumed to follow the same mechanisms of MEKK1 activation References_end
- TNFRSF1A/TRADD/TRAF2/RIP1K/MAP3K7_complex: level 1 if csa74 = 1 and sa378 = 1; otherwise 0
   inputs: TNFRSF1A/TRADD/TRAF2/RIP1K_complex (activates), MAP3K7 (activates)
   References_begin: Endogenous TAK1 is activated by TGF-beta, IL-1 and TNF. PMID:11274345 References_end
- RTK/GRB2/SOS/RAS/MAP3K1_complex: level 1 if csa3 = 1 and sa380 = 1; otherwise 0
   inputs: RTK/Grb2/Sos/Ras_complex (activates), MAP3K1 (activates)
   References_begin: MEKK1 can interact with Ras in a GTP-dependent manner. The GTP-dependent coupling of MEKK1 to Ras indicates that MEKK1 may be an effector for those agonists that recruit JNK through Ras-dependent mechanisms. PMID:11274345 Modelling choices: - activation of MAP3K1 by RAS has been supposed to be similar to activation of C-RAF by RAS at plasma membrane References_end
- TNFRSF1B/TRAF2/MAP3K1_complex: level 1 if sa380 = 1 and csa75 = 1; otherwise 0
   inputs: MAP3K1 (activates), TNFRSF1B/TRAF2_complex (activates)
   References_begin: MEKK1 is significantly activated by TNF. Oligomerisation of TRAFs is sufficient to trigger MEKK1 binding. MEKK1 associates selectively with oligomerised TRAF2 in vivo, in a TNF-dependent manner. PMID:11274345 References_end
- TNFRSF1B/TRAF2/MAP3K7_complex: level 1 if csa75 = 1 and sa378 = 1; otherwise 0
   inputs: TNFRSF1B/TRAF2_complex (activates), MAP3K7 (activates)
   References_begin: Endogenous TAK1 is activated by TGF-beta, IL-1 and TNF. PMID:11274345 References_end
- GADD45/MAP3K4_complex: level 1 if sa657 = 1; otherwise 0
   inputs: GADD45_gene (activates)
   References_begin: Expression of GADD45 genes in mammalian cells strongly activates co-expressed MTK1, as well as p38 and JNK, the MAPKs downstream of MTK1. GADD45alpha/beta are direct MEKK4 interactors. They are involved in genotoxin regulation of MEKK4 signalling to JNK and p38 PMID:21614932, PMID:11274345 References_end References_begin: Translation References_end
- TNFRSF1A/TRADD/TRAF2/RIP1K/MAP3K1_complex: level 1 if sa380 = 1 and csa74 = 1; otherwise 0
   inputs: MAP3K1 (activates), TNFRSF1A/TRADD/TRAF2/RIP1K_complex (activates)
   References_begin: MEKK1 is significantly activated by TNF. Oligomerisation of TRAFs is sufficient to trigger MEKK1 binding. MEKK1 associates selectively with oligomerised TRAF2 in vivo, in a TNF-dependent manner. PMID:11274345 References_end
- TNFRSF1B/TRAF2/MAP3K5_complex: level 1 if csa75 = 1 and sa386 = 1; otherwise 0
   inputs: TNFRSF1B/TRAF2_complex (activates), MAP3K5 (activates)
   References_begin: TNF-dependent production of ROS triggers the dissociation of Trx from ASK1 and the consequently liberalised ASK1 binds to TRAF2. Finally, TRAF2 appears to activate ASK1 (by phosphorylation) by enhancing and stabilising the oligomerisation of ASK1. PMID:12655147 References_end
- GPCR/GRK/ARRB1_complex: level 1 if sa311 = 1; otherwise 0
   inputs: GRK (activates)
   References_begin: Recruited GRKs (GRK2 and GRK3) phosphorylate GPCR and increase its affinity for binding beta-arrestin. PMID:11226259 References_end References_begin: Recruited GRKs (GRK2 and GRK3) phosphorylate GPCR and increase its affinity for binding beta-arrestin. PMID:11226259 References_end
- TNFRSF1B/TRAF2/MAP3K2_3_complex: level 1 if sa383 = 1 and csa75 = 1; otherwise 0
   inputs: MAP3K2_3 (activates), TNFRSF1B/TRAF2_complex (activates)
   References_begin: Modelling choices: - activation of MEKK2 and MEKK3 is assumed to follow the same mechanisms of MEKK1 activation References_end
- DUSP1/JNK_complex: level 1 if sa552 = 1 and sa551 = 1; otherwise 0
   inputs: DUSP1 (activates), JNK_phosphorylated_phosphorylated_Nucleus (activates)
   References_begin: MKP-1 (DUSP1) preferentially inactivates JNK and p38. PMID:19436832 Modelling choices: - same mechanism of ERK inactivation by DUSP6 References_end
- Jun-Jun AP-1_complex: level 1 if sa537 = 1; otherwise 0
   inputs: JUN_phosphorylated (activates)
   References_begin: AP-1 is a heterodimer comprised of bZIP transcription factors, typically c-Jun and JunD, along with members of the fos (usually c-Fos) and ATF (usually ATF2) families. All bZIP transcription factors contain leucine zippers that enable homo- and heterodimerisation, and AP-1 components are organised into Jun-Jun, Jun-Fos, or Jun-ATF dimers. PMID:11274345 References_end
- Jun-Fos AP-1_complex: level 1 if sa537 = 1 and sa536 = 1; otherwise 0
   inputs: JUN_phosphorylated (activates), FOS_phosphorylated (activates)
   References_begin: AP-1 is a heterodimer comprised of bZIP transcription factors, typically c-Jun and JunD, along with members of the fos (usually c-Fos) and ATF (usually ATF2) families. All bZIP transcription factors contain leucine zippers that enable homo- and heterodimerisation, and AP-1 components are organised into Jun-Jun, Jun-Fos, or Jun-ATF dimers. PMID:11274345 References_end
- Jun-ATF AP-1_complex: level 1 if sa537 = 1 and sa538 = 1; otherwise 0
   inputs: JUN_phosphorylated (activates), ATF2_phosphorylated (activates)
   References_begin: AP-1 is a heterodimer comprised of bZIP transcription factors, typically c-Jun and JunD, along with members of the fos (usually c-Fos) and ATF (usually ATF2) families. All bZIP transcription factors contain leucine zippers that enable homo- and heterodimerisation, and AP-1 components are organised into Jun-Jun, Jun-Fos, or Jun-ATF dimers. PMID:11274345 References_end
- DUSP1/p38_complex: level 1 if sa552 = 1 and sa550 = 1; otherwise 0
   inputs: DUSP1 (activates), p38_phosphorylated_phosphorylated_Nucleus (activates)
   References_begin: MKP-1 (DUSP1) preferentially inactivates JNK and p38. PMID:19436832 Modelling choices: - same mechanism of ERK inactivation by DUSP6 References_end
- Smad2/Smad4_complex: level 1 if sa671 = 1 and sa677 = 1 and csa80 = 1; otherwise 0
   inputs: Smad2 (activates), Smad4 (activates), TGFBR1/TGFBR2_complex (activates)
   References_begin: TGF-β exerts its biological effects by binding to a cell surface receptor complex composed of type I (TbRI) and type II (TbRII) receptor serine/threonine kinases. Upon ligand binding, TbRII phosphorylates and activates TbRI, which subsequently phosphorylates the cytoplasmic Smad2 and Smad3 proteins. Phosphorylated Smad proteins form stable complexes with a common partner, Smad4. The activated Smad2/4 and Smad3/4 complexes translocate into the nucleus, where the Smad oligomers induce transcriptional activation (or inhibition) of specific target genes. PMID:21614932 References_
- Smad3/Smad4_complex: level 1 if sa672 = 1 and sa677 = 1 and csa80 = 1; otherwise 0
   inputs: Smad3 (activates), Smad4 (activates), TGFBR1/TGFBR2_complex (activates)
   References_begin: TGF-β exerts its biological effects by binding to a cell surface receptor complex composed of type I (TbRI) and type II (TbRII) receptor serine/threonine kinases. Upon ligand binding, TbRII phosphorylates and activates TbRI, which subsequently phosphorylates the cytoplasmic Smad2 and Smad3 proteins. Phosphorylated Smad proteins form stable complexes with a common partner, Smad4. The activated Smad2/4 and Smad3/4 complexes translocate into the nucleus, where the Smad oligomers induce transcriptional activation (or inhibition) of specific target genes. PMID:21614932 References_
- Ca2+/DAG/PKC_complex: level 1 if sa687 = 1 and sa169 = 1; otherwise 0
   inputs: PKC (activates), DAG_simple_molecule (activates)
   References_begin: Recruitment to the membrane and tyrosine phosphorylation enhance the enzymatic activity of PLC-g, leading to the formation of two second messengers, diacylglycerol (DAG) and inositol 1,4,5-trisphosphate (IP3). IP3 releases Ca2+ from internal stores, which in turn acts in concert with DAG to translocate protein kinase C (PKC) to the cell membrane and stimulate its enzymatic activity. PMID:15567848 References_end
- GRB2/GAB1_complex_Cytoplasm (csa111): level 1 if sa716 = 1 and sa718 = 1; otherwise 0
   inputs: GRB2 (activates), GAB1 (activates)
   References_begin: Grb2 recruits the docking protein Gab1, which is tyrosine phosphorylated by EGFR or FGFR, leading to recruitment and activation of the PI3K-Akt cell survival pathway. PMID:15567848 References_end
- GRB2/GAB1_complex_Cytoplasm (csa113): level 1 if (sa696 = 1 or sa22 = 1) and csa111 = 1; otherwise 0
   inputs: GRB2/GAB1_complex_Cytoplasm (csa111) (activates), PI3K_phosphorylated (activates), RTK (activates)
   References_begin: Grb2 recruits the docking protein Gab1, which is tyrosine phosphorylated by EGFR or FGFR, leading to recruitment and activation of the PI3K-Akt cell survival pathway. Recruitment of PI 3-kinase by Gab1 results in a positive-feedback loop mediated by binding of the PH domain of Gab1 to the product of PI3-kinase activation, phosphatidylinositol-3,4,5-triphosphate. PMID:15567848, PMID:15199124 References_end
- ERK: level 1 if (sa537 = 1 or sa397 = 1 or csa104 = 1 or csa103 = 1 or csa105 = 1) and sa259 = 1 or (sa555 = 1 or sa397 = 1 or csa104 = 1 or csa103 = 1 or csa105 = 1) and csa61 = 1 or (sa555 = 1 or sa397 = 1 or csa104 = 1 or csa103 = 1 or csa105 = 1) and csa43 = 1 or (sa555 = 1 or sa397 = 1 or csa104 = 1 or csa103 = 1 or csa105 = 1) and csa66 = 1 or (sa555 = 1 or sa397 = 1 or csa104 = 1 or csa103 = 1 or csa105 = 1) and csa19 = 1; otherwise 0
   inputs: ERK_phosphorylated_phosphorylated_Cytoplasm (activates), JUN_phosphorylated (activates), p38_phosphorylated_phosphorylated_Cytoplasm (activates), Jun-Fos AP-1_complex (activates), Jun-Jun AP-1_complex (activates), Jun-ATF AP-1_complex (activates), KSR1/MEK/ERKmon_complex (activates), PPP2CA_unknown (activates), SEF/MEK/ERKmon_complex (activates), ARRB1/MEK/ERKmon_complex (activates), RTK/Grb2/Sos/Ras/p14/MP1/C-Raf/MEK/ERK_complex (activates)
   References_begin: JNK pathway negatively regulates ERK pathway by uncoupling ERK activation from MEK via activation of Jun transcriptional activity. A direct interaction between p38 and ERK has been proposed as a mechanism to inhibit ERK phosphorylation. AP-1 mediated gene expression inhibits ERK phosphorylation. PMID:12738796, PMID:18039929 References_end References_begin: MEK is continuously dephosphorylated by PP2A (PPP2CA), whose activity is stimulated by p38: p38 activity increases the physical association between PP2A and MEK/ERK complex. A direct interaction between p38 and ERK has been
- CASP9_phosphorylated: level 1 if sa136 = 1 and sa259 = 1; otherwise 0
   inputs: CASP9 (activates), ERK_phosphorylated_phosphorylated_Cytoplasm (activates)
   References_begin: Caspase9 is phosphorylated on Thr125 in a MEK1/2-dependent manner in vivo. Furthermore, caspase9 is efficiently phosphorylated on Thr125 by ERK in vitro, suggesting that it is targeted directly by ERK in vivo. This is one of the ways ERK plays its anti-apoptotic role. PMID:12792650 References_end
- IMP: level 1 if csa10 = 1 and csa3 = 1; otherwise 0
   inputs: KSR1/MEK/IMP_complex (activates), RTK/Grb2/Sos/Ras_complex (activates)
   References_begin: RasGTP interacts with IMP, cleaving it from KSR1. In this way, KSR1 can play its role of scaffolding protein for ERK cascade. Ras activation causes the cleavage of 14-3-3 from KSR1 (not modelled), exposing the membrane-targeting C1 domain, as well as the docking site for ERK1/2. PMID:14724641, PMID:17496910 References_end
- IP3_simple_molecule: level 1 if sa167 = 1 and csa32 = 1; otherwise 0
   inputs: PIP2_simple_molecule (activates), RTK/SRC/PLCG1_complex (activates)
   References_begin: PLCG acts on PIP2 in the PM to produce DAG and IP3. PMID:16488589 IP3 diffuses through the cytosol and binds to receptors on the endoplasmic reticulum causing the release of calcium ions (Ca2+) into the cytosol. http://users.rcn.com/jkimball.ma.ultranet/BiologyPages/S/Second_messengers.html References_end
- DAG_simple_molecule: level 1 if sa167 = 1 and csa32 = 1; otherwise 0
   inputs: PIP2_simple_molecule (activates), RTK/SRC/PLCG1_complex (activates)
   References_begin: PLCG acts on PIP2 in the PM to produce DAG and IP3. PMID:16488589 IP3 diffuses through the cytosol and binds to receptors on the endoplasmic reticulum causing the release of calcium ions (Ca2+) into the cytosol. http://users.rcn.com/jkimball.ma.ultranet/BiologyPages/S/Second_messengers.html References_end
- ELK1_phosphorylated: level 1 if sa260 = 1 or sa550 = 1 or sa551 = 1; otherwise 0
   inputs: ERK_phosphorylated_phosphorylated_Nucleus (activates), p38_phosphorylated_phosphorylated_Nucleus (activates), JNK_phosphorylated_phosphorylated_Nucleus (activates)
   References_begin: The rapid and efficient phosphorylation of Elk1 by ERKs is enabled by a direct interaction between the two proteins. ELK1 is a nuclear p38 target. ELK1 is a nuclear JNK target. PMID:16393692, PMID:20506250, PMID:11274345 References_end
- FOS: level 1 if sa653 = 1; otherwise 0
   inputs: FOS_gene (activates)
   References_begin: Translation References_end
- ERK_phosphorylated_phosphorylated_Cytoplasm: level 1 if csa19 = 1 or sa64 = 1 and sa554 = 1; otherwise 0
   inputs: RTK/Grb2/Sos/Ras/p14/MP1/C-Raf/MEK/ERK_complex (activates), ERK (activates), MEK_phosphorylated_phosphorylated (activates)
   References_begin: Activation of ERK pathway caused the dissociation of the MP1/ERK1 complex. MP1 constitutively binds MEK1, but releases ERK/MAPK after activation. This turnover could provide an amplification mechanism that translates low MEK activity into sustained ERK/MAPK activation, in which MP1 continues to supply MEK1 with inactive ERK/MAPK for phosphorylation. PMID:15547943, PMID:16227978 References_end References_begin: Modelling choices: - any other mechanism of ERK activation not explicitly modelled References_end
- ERK_phosphorylated_phosphorylated_Nucleus: level 1 if sa259 = 1; otherwise 0
   inputs: ERK_phosphorylated_phosphorylated_Cytoplasm (activates)
- CASP3: level 1 if sa279 = 1 and sa136 = 1; otherwise 0
   inputs: proCASP3 (activates), CASP9 (activates)
   References_begin: Activated caspase-9 cleaves and activates caspase-3, leading to apoptosis. PMID:9390557 References_end
- PLA2G4A_phosphorylated: level 1 if csa62 = 1; otherwise 0
   inputs: KSR1/MEK/ERKdim_complex (activates)
   References_begin: Results supported the notion that KSR1 coupled activated ERK1/2 selectively to its substrate, cPLA2 (PLA2G4A), in response to signals generated at lipid rafts. MAPKs activate cPLA2 (PLA2G4A) by phosphorylation. PMID:19114553, PMID:8381049 Modelling choices: - we implicitly consider the formation of the KSR1/MEK/ERKdim/PLA2G4A complex for the activation of PLA2G4A References_end
- RSK_phosphorylated: level 1 if csa63 = 1 or csa67 = 1; otherwise 0
   inputs: SEF/MEK/ERKdim_complex (activates), ARRB1/MEK/ERKdim_complex (activates)
   References_begin: RSK2 is a well known ERK substrate in the cytoplasm and has been shown to undergo autophosphorylation after ERK phosphorylation. RSKs interact with ERK and dissociate upon activation. Results suggested that KSR1 was the scaffold utilised by ERK1/2 for activating cPLA2 but not RSK1. PMID:15239952, PMID:15187187, PMID:19114553 References_end
- MSK_phosphorylated: level 1 if sa260 = 1 or sa550 = 1; otherwise 0
   inputs: ERK_phosphorylated_phosphorylated_Nucleus (activates), p38_phosphorylated_phosphorylated_Nucleus (activates)
   References_begin: MSK1 and MSK2 are potently activated (by phosphorylation) in vivo by ERK1/2 and p38 but not JNK. They are localised in the nucleus of quiescent and activated cells, which suggest that they may preferentially phosphorylate nuclear substrates. PMID:15187187 References_end
- CREB1_phosphorylated: level 1 if sa328 = 1; otherwise 0
   inputs: MSK_phosphorylated (activates)
   References_begin: MSK1 rather than RSK1 mediates the mitogen-stimulated phoshphorylation of CREB. PMID:15187187 References_end
- MEK: level 1 if sa554 = 1 and sa555 = 1; otherwise 0
   inputs: MEK_phosphorylated_phosphorylated (activates), PPP2CA_unknown (activates)
   References_begin: MEK is continuously dephosphorylated by PP2A (PPP2CA), whose activity is stimulated by p38: p38 activity increases the physical association between PP2A and MEK/ERK complex. PMID:18039929 Modelling choices: - here, the physical association between PP2A and ERK/MEK complex is not represented explicitly References_end
- RAF1_phosphorylated_Mitochondria: level 1 if sa712 = 1 and sa339 = 1; otherwise 0
   inputs: RAF1_phosphorylated_Cytoplasm (activates), BCL2 (activates)
   References_begin: BCL2 protein can target Raf-1 (C-Raf) to mitochondria. PMID:8929532 References_end
- BCL2: level 1 if sa652 = 1 or csa112 = 1 and sa700 = 1; otherwise 0
   inputs: BCL2_gene (activates), BAD/BCL2_complex (activates), AKT_phosphorylated (activates)
   References_begin: Translation References_end References_begin: Akt phosphorylation of the apoptosis-inducing protein Bad creates a binding site for 14-3-3 proteins and prevents Bad from binding to Bcl-2 family members Bcl-2 and Bcl-XL, thus releasing them for a cell survival response. PMID:12040186 References_end
- BAD: level 1 if csa112 = 1 and sa700 = 1; otherwise 0
   inputs: BAD/BCL2_complex (activates), AKT_phosphorylated (activates)
   References_begin: Akt phosphorylation of the apoptosis-inducing protein Bad creates a binding site for 14-3-3 proteins and prevents Bad from binding to Bcl-2 family members Bcl-2 and Bcl-XL, thus releasing them for a cell survival response. PMID:12040186 References_end
- BAD_phosphorylated: level 1 if sa340 = 1 and sa338 = 1; otherwise 0
   inputs: BAD (activates), RAF1_phosphorylated_Mitochondria (activates)
   References_begin: A mitochondrial pool of Raf-1 (C-RAF) molecules, which do not activate MEK, reportedly exert their prosurvival effects upstream of cytochrome c release by phosphorylating the pro-apoptotic Bcl-2 family member Bad. Phosphorylation of Bad results in its translocation to the cytosol and ultimately in the inhibition of cytochrome c release. PMID:12107820 References_end
- ERK_phosphorylated_phosphorylated_Mitochondria: level 1 if sa259 = 1; otherwise 0
   inputs: ERK_phosphorylated_phosphorylated_Cytoplasm (activates)
   References_begin: A small fraction of both ERK and GSK3 is constitutively found in a protease-protected mitochondrial compartment. How this fraction of ERK and GSK3 enters mitochondria is an open question. PMID:20080742 References_end
- GSK3B_Mitochondria: level 1 if sa343 = 1; otherwise 0
   inputs: GSK3B_Cytoplasm (activates)
   References_begin: A small fraction of both ERK and GSK3 is constitutively found in a protease-protected mitochondrial compartment. How this fraction of ERK and GSK3 enters mitochondria is an open question. PMID:20080742 References_end
- PPID_phosphorylated: level 1 if sa357 = 1; otherwise 0
   inputs: GSK3B_Mitochondria (activates)
   References_begin: We postulate a model in which ERK activation inhibits GSK3 activity (by phosphorylation), its association to CYPD, and CYPD phosphorylation (by GSK3), leading to PTP desensitisation. PMID:20080742 References_end
- GSK3B_phosphorylated_Mitochondria: level 1 if sa357 = 1 and sa356 = 1; otherwise 0
   inputs: GSK3B_Mitochondria (activates), ERK_phosphorylated_phosphorylated_Mitochondria (activates)
   References_begin: We postulate a model in which ERK activation inhibits GSK3 activity (by phosphorylation), its association to CYPD, and CYPD phosphorylation (by GSK3), leading to PTP desensitisation. PMID:20080742 References_end
- CTNNB1_phosphorylated: level 1 if sa344 = 1 and sa343 = 1; otherwise 0
   inputs: CTNNB1 (activates), GSK3B_Cytoplasm (activates)
   References_begin: Phosphorylation of beta-catenin (CTNNB1) by GSK-3beta (GSK3B) causes its degradation PMID:16039586 References_end
- MAP3K5: level 1 if csa96 = 1 and sa388 = 1; otherwise 0
   inputs: TXN/MAP3K5_complex (activates), ROS_simple_molecule (activates)
   References_begin: TNF-dependent production of ROS triggers the dissociation of Trx from ASK1. PMID:12655147 References_end

This is Executable_file_for_CaSQ_derived_MAPK_model_BCC (SBML model, repository soli/trap-spaces-as-siphons). (part 2 of 3)